Guard cell, leaf
Brassica rapa, GreenCells

Tissue: leaf

Published markers (16):
- LOC103828673 (transcription factor FAMA)
- LOC103853976 (transcription factor MYB88)
- LOC103871622 (transcription factor MYB60)
- LOC103872133 (transcription factor MYB124)
- LOC103866264 (mitogen-activated protein kinase 12)
- LOC103833881 (mitogen-activated protein kinase 5)
- LOC103858851 (mitogen-activated protein kinase 4)
- LOC103836374 (transcription factor MYB60)
- SLAC1 (guard cell S-type anion channel SLAC1)
- LOC103831991 (transcription factor FAMA)
- LOC103875122 (transcription factor MYB30)
- LOC103827503 (transcription factor MYB88)
- LOC103860016 (transcription factor FAMA)
- LOC103871800 (EPIDERMAL PATTERNING FACTOR-like protein 4)
- LOC103834780 (S-type anion channel SLAH2)
- LOC103834360 (S-type anion channel SLAH2)
